OptFlux repository model iIN800: Glycine, serine, and threonine metabolism
Organism: Saccharomyces cerevisiae S288C
24 reactions and 20 genes.

1. Aspartokinase (HOM3), EC 2.7.2.4
   L-aspartate_C4H7NO4 + ATP_C10H16N5O13P3 -> 4-phospho-L-aspartate_C4H8NO7P + ADP_C10H15N5O10P2  (cytosol)
   Genes: HOM3 [YER052C]

2. Aspartate-semialdehyde dehydrogenase (HOM2), EC 1.2.1.11
   4-phospho-L-aspartate_C4H8NO7P + NADPH_C21H30N7O17P3 -> L-aspartate 4-semialdehyde_C4H7NO3 + phosphate_H3O4P + NADP(+)_C21H28N7O17P3  (cytosol)
   Genes: HOM2 [YDR158W]

3. Homoserine dehydrogenase (HOM6_1), EC 1.1.1.3
   L-aspartate 4-semialdehyde_C4H7NO3 + NADH_C21H29N7O14P2 -> L-homoserine_C4H9NO3 + NAD(+)_C21H27N7O14P2  (cytosol)
   Genes: HOM6 [YJR139C]

4. Homoserine kinase (THR1), EC 2.7.1.39
   L-homoserine_C4H9NO3 + ATP_C10H16N5O13P3 -> O-phospho-L-homoserine_C4H10NO6P + ADP_C10H15N5O10P2  (cytosol)
   Genes: THR1 [YHR025W]

5. Threonine synthase (THR4_1), EC 4.2.3.1
   O-phospho-L-homoserine_C4H10NO6P -> L-threonine_C4H9NO3 + phosphate_H3O4P  (cytosol)
   Genes: THR4 [YCR053W]

6. Threonine dehydrogenase (U46_), EC 1.1.1.103
   L-threonine_C4H9NO3 + NAD(+)_C21H27N7O14P2 -> glycine_C2H5NO2 + acetate_C2H4O2 + NADH_C21H29N7O14P2  (cytosol)

7. Aminomethyltransferase, mitochondrial (GCV1_2), EC 2.1.2.10
   glycine_C2H5NO2 + NAD(+)_C21H27N7O14P2 + tetrahydrofolate_C19H23N7O6 -> 5,10-methylenetetrahydrofolate_C20H23N7O6 + NADH_C21H29N7O14P2 + NH3_H3N + CO2_CO2  (cytosol)
   Genes: GCV1 [YDR019C]

8. Serine hydroxymethyltransferase, cytosolic (SHM2), EC 2.1.2.1
   L-serine_C3H7NO3 + tetrahydrofolate_C19H23N7O6 <-> glycine_C2H5NO2 + 5,10-methylenetetrahydrofolate_C20H23N7O6  (cytosol)
   Genes: SHM2 [YLR058C]

9. Alanine--glyoxylate aminotransferase 1 (YFL030W), EC 2.6.1.44
   L-alanine_C3H7NO2 + glyoxylate_C2H2O3 <-> glycine_C2H5NO2 + pyruvate_C3H4O3  (cytosol)
   Genes: AGX1 [YFL030W]

10. Low specificity L-threonine aldolase (GLY1), EC 4.1.2.5
   glycine_C2H5NO2 + acetaldehyde_C2H4O -> L-threonine_C4H9NO3  (cytosol)
   Genes: GLY1 [YEL046C]

11. L-threonine dehydratase (CHA1_1), EC 4.3.1.19
   L-threonine_C4H9NO3 -> NH3_H3N + 2-oxobutanoate_C4H6O3  (cytosol)
   Genes: CHA1 [YCL064C]

12. D-3-phosphoglycerate dehydrogenase 2 (SER33), EC 1.1.1.95
   NAD(+)_C21H27N7O14P2 + 3-phospho-D-glycerate_C3H7O7P -> NADH_C21H29N7O14P2 + 3-phosphonooxypyruvate_C3H5O7P  (cytosol)
   Genes: SER33 [YIL074C]

13. Phosphoserine aminotransferase (SER1_1), EC 2.6.1.52
   3-phosphonooxypyruvate_C3H5O7P + L-glutamate_C5H9NO4 -> O-phosphoserine_C3H8NO6P + 2-oxoglutarate_C5H6O5  (cytosol)
   Genes: SER1 [YOR184W]

14. Phosphoserine phosphatase (SER2), EC 3.1.3.3
   O-phosphoserine_C3H8NO6P -> L-serine_C3H7NO3 + phosphate_H3O4P  (cytosol)
   Genes: SER2 [YGR208W]

15. Cystathionine beta-synthase (CYS4), EC 4.2.1.22
   L-serine_C3H7NO3 + homocysteine_C4H9NO2S -> L-cystathionine_C7H14N2O4S  (cytosol)
   Genes: CYS4 [YGR155W]

16. L-serine dehydratase (CHA1_2), EC 4.3.1.17
   L-serine_C3H7NO3 -> NH3_H3N + pyruvate_C3H4O3  (cytosol)
   Genes: CHA1 [YCL064C]

17. L-serine dehydratase (YIL167W), EC 4.3.1.17
   L-serine_C3H7NO3 -> NH3_H3N + pyruvate_C3H4O3  (cytosol)
   Genes: SDL1 [YIL167W]

18. D-3-phosphoglycerate dehydrogenase 1 (SER3), EC 1.1.1.95
   NAD(+)_C21H27N7O14P2 + 3-phospho-D-glycerate_C3H7O7P -> NADH_C21H29N7O14P2 + 3-phosphonooxypyruvate_C3H5O7P  (cytosol)
   Genes: SER3 [YER081W]

19. Homoserine dehydrogenase (HOM6_2), EC 1.1.1.3
   L-aspartate 4-semialdehyde_C4H7NO3 + NADPH_C21H30N7O17P3 -> L-homoserine_C4H9NO3 + NADP(+)_C21H28N7O17P3  (cytosol)
   Genes: HOM6 [YJR139C]

20. Serine hydroxymethyltransferase, mitochondrial (SHM1), EC 2.1.2.1
   L-serine_C3H7NO3 + tetrahydrofolate_C19H23N7O6 <-> glycine_C2H5NO2 + 5,10-methylenetetrahydrofolate_C20H23N7O6  (mitochondria)
   Genes: SHM1 [YBR263W]

21. Aminomethyltransferase, mitochondrial (GCV1_1), EC 2.1.2.10
   glycine_C2H5NO2 [mitochondria] + NAD(+)_C21H27N7O14P2 [mitochondria] + tetrahydrofolate_C19H23N7O6 [mitochondria] -> 5,10-methylenetetrahydrofolate_C20H23N7O6 [mitochondria] + NH3_H3N [cytosol] + CO2_CO2 [cytosol] + NADH_C21H29N7O14P2 [mitochondria]
   Genes: GCV1 [YDR019C]

22. Glycine dehydrogenase [decarboxylating], mitochondrial (GCV2), EC 1.4.4.2
   glycine_C2H5NO2 + lipoamide_C8H15NOS2 <-> S-aminomethyldihydrolipoylprotein_C9H19N2OS2R + CO2_CO2  (mitochondria)
   Genes: GCV2 [YMR189W]

23. Phosphoinositide 3-phosphatase (YMR1), EC 3.1.3.-
   1-phosphatidyl-1D-myo-inositol 3-phosphates_C11H18O16P2R2 -> 1-phosphatidyl-1D-myo-inositols_C11H17O13PR2 + phosphate_H3O4P  (cytosol)
   Genes: YMR1 [YJR110W]

24. Threonine dehydratase, mitochondrial (ILV1), EC 4.3.1.19
   L-threonine_C4H9NO3 -> NH3_H3N + 2-oxobutanoate_C4H6O3  (mitochondria)
   Genes: ILV1 [YER086W]

Genes: HOM6, GCV1, HOM2, HOM3, GCV2, SER1, SHM1, SHM2, AGX1, THR1, CYS4, CHA1, YMR1, THR4, SER33, SER3, SER2, SDL1, ILV1, GLY1